Threonine and Lysine Metabolism in Escherichia coli APEC O1
Subsystem of iAPECO1_1312, a genome-scale metabolic model of Escherichia coli APEC O1. It holds 19 reactions and 19 genes.

- L-Aspartate + ATP <-> 4-Phospho-L-aspartate + ADP in the cytosol. Aspartate kinase (EC 2.7.2.4), encoded by APECO1_RS00010 or APECO1_RS22465 or APECO1_RS22975.
- L-Aspartate 4-semialdehyde + NADP+ + Phosphate <-> 4-Phospho-L-aspartate + H+ + NADPH in the cytosol. Aspartate-semialdehyde dehydrogenase (EC 1.2.1.11), encoded by APECO1_RS19665.
- L-Allo-threonine + NADP+ <-> L-2-Amino-3-oxobutanoate + H+ + NADPH in the cytosol. L-allo-threonine dehydrogenase (EC 1.1.1.381), encoded by APECO1_RS08465.
- L-2-Amino-3-oxobutanoate + H+ -> Aminoacetone + CO2 in the cytosol. L-2-amino-3-oxobutanoate decarboxylation (spontaneous) (EC 1.1.1.381), spontaneous (no gene).
- Aminoacetone + H+ + NADH <-> 1-Aminopropan-2-ol + NAD+ in the cytosol. Aminopropanol dehydrogenase reversible (EC 2.3.1.37, 1.1.1.75), encoded by gldA [APECO1_RS22520].
- L-Homoserine + NADP+ <-> L-Aspartate 4-semialdehyde + H+ + NADPH in the cytosol. Homoserine dehydrogenase (NADPH) (EC 1.1.1.3), encoded by APECO1_RS22465 or APECO1_RS00010.
- L-Aspartate 4-semialdehyde + Pyruvate -> 2,3-Dihydrodipicolinate + 2 H2O + H+ in the cytosol. Dihydrodipicolinate synthase, encoded by APECO1_RS13870.
- 2,3-Dihydrodipicolinate + H+ + NADPH -> NADP+ + 2,3,4,5-Tetrahydrodipicolinate in the cytosol. Dihydrodipicolinate reductase (NADPH) (EC 1.3.1.26), encoded by APECO1_RS00160.
- H2O + Succinyl-CoA + 2,3,4,5-Tetrahydrodipicolinate -> CoA + N-Succinyl-2-L-amino-6-oxoheptanedioate in the cytosol. Tetrahydrodipicolinate succinylase (EC 2.3.1.117), encoded by APECO1_RS00880.
- 2-Oxoglutarate + N-Succinyl-LL-2,6-diaminoheptanedioate <-> L-Glutamate + N-Succinyl-2-L-amino-6-oxoheptanedioate in the cytosol. Succinyldiaminopimelate transaminase (EC 2.6.1.17), encoded by APECO1_RS19280.
- ATP + L-Homoserine -> ADP + H+ + O-Phospho-L-homoserine in the cytosol. Homoserine kinase (EC 2.7.1.39), encoded by APECO1_RS00015.
- H2O + O-Phospho-L-homoserine -> Phosphate + L-Threonine in the cytosol. Threonine synthase (EC 4.2.3.1), encoded by APECO1_RS00020.
- L-Threonine -> Acetaldehyde + Glycine in the cytosol. Threonine aldolase (EC 4.1.2.5, 4.1.2.48), encoded by APECO1_RS14425 or APECO1_RS04235.
- H2O + L-Threonine O-3-phosphate -> Phosphate + L-Threonine in the periplasm. Phospho-L-threonine phosphatase (periplasmic) (EC 3.1.3), encoded by APECO1_RS23205.
- H2O + N-Succinyl-LL-2,6-diaminoheptanedioate -> LL-2,6-Diaminoheptanedioate + Succinate in the cytosol. Succinyl-diaminopimelate desuccinylase (EC 3.5.1.18), encoded by APECO1_RS13830.
- LL-2,6-Diaminoheptanedioate <-> Meso-2,6-Diaminoheptanedioate in the cytosol. Diaminopimelate epimerase (EC 5.1.1.7), encoded by APECO1_RS21685.
- Meso-2,6-Diaminoheptanedioate + H+ -> CO2 + L-Lysine in the cytosol. Diaminopimelate decarboxylase (EC 4.1.1.20), encoded by APECO1_RS16235.
- H+ + L-Lysine -> 1,5-Diaminopentane + CO2 in the cytosol. Lysine decarboxylase (EC 4.1.1.18), encoded by APECO1_RS00980.
- L-Allo-threonine -> Acetaldehyde + Glycine in the cytosol. L-allo-Threonine Aldolase, encoded by APECO1_RS14425 or APECO1_RS04235.